Reaction: Plastocyanin(Cu+) (MNXM145921) [side 1] + an oxidized ferredoxin [iron-sulfur] cluster (MNXM178) [side 2] + hnu (MNXM517) [side 2] = Plastocyanin(Cu2+) (MNXM145922) [side 1] + a reduced ferredoxin [iron-sulfur] cluster (MNXM169) [side 2]
Not balanced or not checked. Transport between compartments.
Compounds:
- Plastocyanin(Cu+) (MNXM145921; biggM:pcrd)
- an oxidized ferredoxin [iron-sulfur] cluster (MNXM178; metacycM:Oxidized-ferredoxins), Fe2S2*8, charge 2, SMILES [*][*][Fe+3]1([*][*])[S-2][Fe+3]([*][*])([*][*])[S-2]1
- hnu (MNXM517; chebi:30212)
- Plastocyanin(Cu2+) (MNXM145922; biggM:pcox)
- a reduced ferredoxin [iron-sulfur] cluster (MNXM169; metacycM:Reduced-ferredoxins), Fe2S2*8, charge 1, SMILES [*][*][Fe+2]1([*][*])[S-2][Fe+3]([*][*])([*][*])[S-2]1

The same reaction in each source database:
- BiGG: 2 Reduced ferredoxin [cytosol] + 2 Plastocyanin(Cu2+) [u] = 2 Plastocyanin(Cu+) [u] + 2 Oxidized ferredoxin [cytosol] + 2 Light [cytosol]
- BiGG: 2 Plastocyanin(Cu2+) [u] + 2 Reduced ferredoxin [chloroplast] = 2 Plastocyanin(Cu+) [u] + 2 Oxidized ferredoxin [chloroplast] + 2 Light [chloroplast]

Names: Photosystem I (plastocyanin); Photosystem I

Source identifiers: BiGG PSI, BiGG PSI_u
MetaNetX MNXR103251
